Organism: Homo sapiens
Assembly: Heterododecamer

Components:
1. ATP (CHEBI:15422), 6 copies
2. KATNA1 (Katanin p60 ATPase-containing subunit A1, UniProt O75449), 6 copies
3. KATNB1 (Katanin p80 WD40 repeat-containing subunit B1, UniProt Q9BVA0), 6 copies

EC: 5.6.1.1
hu.MAP: huMAP3_04019.1, huMAP3_00326.1
Evidence: physical interaction evidence used in manual assertion (ECO:0000353); intact:EBI-16422406
References: PMID 28436967, PMID 28783150, PMID 29752405

Complex: Katanin complex, KATNA1-KATNB1 variant
Complex Portal accession: CPX-6365

Uses the energy of ATP hydrolysis to sever microtubules enabling reorganisation during mitosis, meiosis, and development. Localizes to spindle poles during mitosis and plays an important role in spindle organization.

Properties: Initially forrms a heterodimer with a poor propensity for oligomerization due to existing in a self-inhibited AAA ATPase conformation. Heterodimerization creates a binding site for ASPM (Q8IZT6) or patronin/CAMSAP (Q5T5Y3/Q08AD1/Q9P1Y5) which results in recruitment to the microtubule. Katanin heterodimers diffuse along microtubule lattices, bind ATP, and begin to assemble into right-handed open rings. Initially, the open right-handed spiral of ATP-bound protomers appear to thread the beta-tubulin C-terminal domain into its pore through the approximately 40A gap in the ring. On hydrolysis of the ATP bound to three adjacent protomers and release of nucleotide from one protomer, the right-handed spiral is suggested to close into a flat ring encircling the beta-tubulin tail. Hydrolysis of the ATPs associated with the remaining three protomers may then result in the flat hexameric ring transitioning to a left-handed spiral conformation with five ADP protomers and one nucleotide-free protomer. This may induce the removal of an alpha-beta-tubulin dimer from the microtubule lattice. The hexamers then appear to rapidly disassemble and are probably not processive enzymes.

Gene Ontology: cytoplasmic microtubule organization (GO:0031122); microtubule-severing ATPase activity (GO:0008568); katanin complex (GO:0008352); microtubule cytoskeleton (GO:0015630)